A compound

## Properties
- Formula: C15H22O2
- Exact mass: 234.1620
- Mol weight: 234.33

Name of this compound: Chrysantherol
KEGG compound C17609

## Cross-references
- PubChem: 96023954
- ChEBI: 81215
